A compound

Properties:
Formula: C24H28N2O5
Exact mass: 424.1998
Mol weight: 424.49

Classification:
Prodrugs [br08324.html]

Name of this compound: Delaprilat
KEGG compound C21575

Cross-references:
PubChem: 340076556
